EC 2.7.8.12: teichoic acid poly(glycerol phosphate) polymerase

Other names: poly(glycerol phosphate) polymerase; Tag polymerase; teichoic acid glycerol transferase; teichoic-acid synthase
Class: Transferases (EC 2.-.-.-) > Transferring phosphorus-containing groups (EC 2.7.-.-) > Transferases for other substituted phosphate groups (EC 2.7.8.-)
Reaction catalysed:
- 4-O-[(2R)-glycerylphospho]-N-acetyl-beta-D-mannosaminyl-(1->4)-N-acetyl-alpha-D-glucosaminyl di-trans,octa-cis-undecaprenyl diphosphate + n CDP-glycerol = 4-O-{[(2R)-1-glycerylphospho](n)-(2R)-1-glycerylphospho}-N-acetyl-beta-D-mannosaminyl-(1->4)-N-acetyl-alpha-D-glucosaminyl undecaprenyl diphosphate + n CMP + n H(+)
Rhea reactions: 4-O-[(2R)-glycerylphospho]-N-acetyl-beta-D-mannosaminyl-(1->4)-N-acetyl-alpha-D-glucosaminyl di-trans,octa-cis-undecaprenyl diphosphate + n CDP-glycerol = 4-O-{[(2R)-1-glycerylphospho](n)-(2R)-1-glycerylphospho}-N-acetyl-beta-D-mannosaminyl-(1->4)-N-acetyl-alpha-D-glucosaminyl undecaprenyl diphosphate + n CMP + n H(+) (RHEA:13565)
Comments:
- Involved in the biosynthesis of poly glycerol phosphate teichoic acids in bacterial cell walls.
- This enzyme adds 30-50 glycerol units to the linker molecule, but only after it has been primed with the first glycerol unit by EC 2.7.8.44. cf. EC 2.7.8.45.
Pathways recorded on its proteins:
- Cell wall biogenesis; poly(glycerol phosphate) teichoic acid biosynthesis (2)

Swiss-Prot proteins (3 in 3 organisms):
- Bacillus spizizenii (strain ATCC 23059 / NRRL B-14472 / W23) (Bacillus subtilis subsp. spizizenii): tarF (Q8RKI5)
- Bacillus subtilis (strain 168): tagF (P13485)
- Staphylococcus epidermidis (strain ATCC 35984 / DSM 28319 / BCRC 17069 / CCUG 31568 / BM 3577 / RP62A): tagF (Q5HLM5)
